mRNA-capping enzyme subunit alpha (CEG1, YGL130W, UniProt Q01159); also called GTP--RNA guanylyltransferase, GTase, mRNA guanylyltransferase

Organism: Saccharomyces cerevisiae S288C
EC: 2.7.7.50
Location: Nucleus
General function: Involved in mRNA guanylyltransferase activity
Specific function: Second step of mRNA capping. Transfer of the GMP moiety of GTP to the 5'-end of RNA via an enzyme-GMP covalent reaction intermediate

Metabolites:
GTP

Gene Ontology:
Component: mRNA cap methyltransferase complex; macromolecular complex; protein complex; methyltransferase complex
Function: transferase activity, transferring phosphorus-containing groups; binding; nucleotidyltransferase activity; protein binding; guanylyltransferase activity; RNA guanylyltransferase activity; catalytic activity; mRNA guanylyltransferase activity; transferase activity
Process: macromolecule metabolic process; cellular macromolecule metabolic process; RNA metabolic process; RNA processing; mRNA processing; mRNA capping; metabolic process

References:
PMID 1315757, PMID 7500935, PMID 8686378, PMID 9169869, PMID 7991582, PMID 8022828, PMID 6389537, PMID 6094533, PMID 3029058, PMID 14562106